Corneal epithelial wound healing and accompanied stromal-epithelial interactions
Corneal stromal wound healing: Major regulators and therapeutic targets. Sabeeh Kamil, et al. Ocul Surf. ;19:290-306. PMC9183221, F1

Once the corneal epithelium is injured, epithelial cells lose adhesions, change shape, proliferate, and migrate rapidly to cover the defect. EGF (epidermal growth factor) is the primary pathway initiating cell migration and proliferation. It is helped by insulin-like growth factor (IGF), insulin, transforming growth factor β (TGFβ), and platelet-derived growth factor (PDGF) []. Bidirectional interactions between corneal epithelium and stroma take place during corneal wound healing. Interleukin-1 (IL-1) and tumor necrosis factor α (TNFα) released by epithelial cells lead to apoptosis of keratocytes. IL-1 activation induces keratocytes to produce Fas Ligand and triggers apoptosis via autocrine action. IL-1 also contributes to keratocyte activation and activated keratocytes acquire the ability for autocrine IL-1 production via “IL-1 loop”. Thus, stromal modeling occurs even in the absence of epithelium-derived IL-1 []. PDGF derived from corneal epithelium leads to migration, proliferation, and differentiation of keratocytes. Hepatocyte growth factor (HGF) and keratinocyte growth factor (KGF) released by stromal keratocytes modulate the cell motility, proliferation, and differentiation of corneal epithelial cells. TGFβ can have an antagonizing effect on epithelial cell proliferation induced by EGF, HGF, and KGF. TGFβ also leads to the differentiation of keratocytes to myofibroblasts. Activated keratocytes and myofibroblasts secrete provisional matrix which consists of fibronectin, proteoglycans, and hyaluronan []. Lumican is a small leucine-rich proteoglycan present in the stroma that may act as matrikine interacting with ALK5 receptors on corneal epithelial cells and modulate their proliferation []. Lumican also enhances Fas-Fas Ligand signaling [].

Automatic matches of the figure's words to Homo sapiens gene names (unchecked): IL1B, EGF, IGF1, PDGFA, PDGFB, PDGFC, PDGFD, TGFB1, TGFB2, TGFB3, FGF7, HGF, IL6, SOS1
